# Mark2 (microtubule affinity regulating kinase 2)

Organism: Rattus norvegicus
Source: PhosphoSitePlus regulatory sites

Modified sites with a known effect (5):
- S91 phosphorylation: IDKTQLNsSSLQKLF | domain Pkinase | process: cytoskeletal reorganization | note: neurite outgrowth | PMID 17442826
- S92 phosphorylation: DKTQLNSsSLQKLFR | domain Pkinase | process: cytoskeletal reorganization | note: neurite outgrowth | PMID 17442826
- T208 phosphorylation: TFGNKLDtFCGSPPY | domain Pkinase | function: enzymatic activity, induced | PMID 14517247; 9108484
- S212 phosphorylation: KLDTFCGsPPYAAPE | domain Pkinase | function: enzymatic activity, inhibited; enzymatic activity, induced | PMID 14517247; 16257959; 9108484
- T539 phosphorylation: RGVSSRStFHAGQLR | function: enzymatic activity, inhibited | PMID 16717194

Protein type: EC 2.7.11.1; EC 2.7.11.26; KINASE; Kinase, protein; Protein kinase, CAMK; Protein kinase, Ser/Thr (non-receptor)
UniProt: O08679
